Defective MPI causes CDG-1b

Organism: Homo sapiens
Source: Reactome R-HSA-4043916

Part of: Diseases associated with glycosylation precursor biosynthesis

Mannose 6-phosphate isomerase (MPI) normally isomerises fructose 6-phosphate (Fru6P) to mannose 6-phosphate (Man6P) in the cytosol. Man6P is a precursor in the synthesis of GDP-mannose and dolichol-phosphate-mannose, required for mannosyl transfer reactions in the N-glycosylation of proteins. Defects in MPI cause congenital disorder of glycosylation 1b (MPI-CDG, previously known as CDG1b,; MIM:602579), a multisystem disorder characterised by under-glycosylated serum glycoproteins (Schollen et al. 2000). Unlike PMM2-CDG (CDG1a), there is no neurological involvement with MPI-CDG. Instead, patients present predominantly with diarrhoea, failure to thrive and protein-losing enteropathy (Pelletier et al. 1986). MPI-CDG is one of two CDGs that can be treated with oral mannose supplementation, but can be fatal if left untreated (Marquardt & Denecke 2003).
PMID: 10980531, 3080572, 12756558

Steps:

Step 1. Defective MPI does not isomerize Fru6P to Man6P
Mannose 6-phosphate isomerase (MPI) normally isomerises fructose 6-phosphate (Fru6P) to mannose 6-phosphate (Man6P) in the cytosol. Man6P is a precursor in the synthesis of GDP-mannose and dolichol-phosphate-mannose, required for mannosyl transfer reactions in the N-glycosylation of proteins. Defects in MPI cause congenital disorder of glycosylation 1b (MPI-CDG, previously known as CDG1b,; MIM:602579), a multisystem disorder characterised by under-glycosylated serum glycoproteins (Schollen et al. 2000). Unlike PMM2-CDG (CDG1a), there is no neurological involvement with MPI-CDG. Instead, patients present predominantly with diarrhoea, failure to thrive and protein-losing enteropathy (Pelletier et al. 1986). MPI-CDG is one of two CDGs that can be treated with oral mannose supplementation, but can be fatal if left untreated (Marquardt & Denecke 2003). MPI mutations causing MPI-CDG are R219Q, S102L, M138T, R295H and A38Gfs*26 (Niehues et al. 1998, Schollen et al. 2000, Jaeken et al. 1998, Vuillaumier-Barrot et al. 2002).
Failed reaction: it does not take place, and no products form. Normal inputs: Fru(6)P
Compartment: cytosol
Defective catalyst: MPI mutants, lacking its normal mannose-6-phosphate isomerase activity (EC 5.3.1.8)
Where:
  Fru(6)P = beta-D-fructofuranose 6-phosphate(2-)
  MPI mutants = any of MPI A38Gfs*26, MPI M138T, MPI R219Q, MPI R295H, MPI S102L
  MPI A38Gfs*26: with Replacement of residues 38 to 62 by GPDRRGQALCRVVDGDSPPRGCQDP
PMID: 10980531, 9525984, 9585601, 3080572, 12414827, 12756558

Members (1): MPI